One subsystem of OptFlux repository model iAK692, a genome-scale metabolic model of an organism that the file does not name: 2 reactions.

1. LLACtex
   L-lactate [cytosol] ⇌ L-lactate [extra_organism] Closed in the default model.

Boundary reactions, extra_organism, closed by default: L-lactate.

Subsystem: Lactate exchange